HEL-36: pathway-derived functional interactions
Reactome functional interaction network. Organism: Homo sapiens.

- HEL-36 is functionally linked, without direction, to [same complex, shared input] CLIP1, DCTN2, DCTN3, DCTN6, PAFAH1B1.